RHEA:76471: cob(III)alamin + AH2 = cob(I)alamin + A + 2 H(+)

Left side:
- cob(III)alamin: CHEBI:28911; formula C62H88CoN13O14P, charge 1; SMILES CC1=C2N3[C@@H]4[C@H](CC(N)=O)[C@@]2(C)CCC(=O)NC[C@@H](C)OP(=O)([O-])O[C@H]2[C@@H](O)[C@H](O[C@@H]2CO)n2c[n+](c5cc(C)c(C)cc52)[Co-2]325[N+]3=C1[C@@H](CCC(N)=O)C(C)(C)C3=CC1=[N+]2C(=C(C)C2=[N+]5[C@]4(C)[C@@](C)(CC(N)=O)[C@@H]2CCC(N)=O)[C@@](C)(CC(N)=O)[C@@H]1CCC(N)=O
- AH2 [hydrogen donor]: CHEBI:17499; formula H2R, charge 0; SMILES [H]*[H]
Right side:
- cob(I)alamin [cob(I)alamin(1−)]: CHEBI:60488; formula C62H88CoN13O14P, charge -1; SMILES CC1=C2N3[C@@H]4[C@H](CC(N)=O)[C@@]2(C)CCC(=O)NC[C@@H](C)OP(=O)([O-])O[C@H]2[C@@H](O)[C@H](O[C@@H]2CO)n2c[n+](c5cc(C)c(C)cc52)[Co-4]325[N+]3=C1[C@@H](CCC(N)=O)C(C)(C)C3=CC1=[N+]2C(=C(C)C2=[N+]5[C@]4(C)[C@@](C)(CC(N)=O)[C@@H]2CCC(N)=O)[C@@](C)(CC(N)=O)[C@@H]1CCC(N)=O
- A [hydrogen acceptor]: CHEBI:13193; formula R, charge 0; SMILES *
- 2 x H(+) [hydron]: CHEBI:15378; formula H, charge 1; SMILES [H+]
Reaction SMILES (left to right): [H][C@]12[C@H](CC(N)=O)[C@@]3(C)CCC(=O)NC[C@@H](C)OP(=O)([O-])O[C@H]4[C@@H](O)[C@H](O[C@@H]4CO)N4/C=[N+](\C5=CC(C)=C(C)C=C54)[Co-2]456N1/C3=C(/C)C1=[N+]4/C(=C\C3=[N+]5/C(=C(/C)C4=[N+]6[C@]2(C)[C@@](C)(CC(N)=O)[C@@H]4CCC(N)=O)[C@@](C)(CC(N)=O)[C@@H]3CCC(N)=O)C(C)(C)[C@@H]1CCC(N)=O.[H]*[H]>>[H][C@]12[C@H](CC(N)=O)[C@@]3(C)CCC(=O)NC[C@@H](C)OP(=O)([O-])O[C@H]4[C@@H](O)[C@H](O[C@@H]4CO)N4/C=[N+](\C5=CC(C)=C(C)C=C54)[Co-4]456N1/C3=C(/C)C1=[N+]4/C(=C\C3=[N+]5/C(=C(/C)C4=[N+]6[C@]2(C)[C@@](C)(CC(N)=O)[C@@H]4CCC(N)=O)[C@@](C)(CC(N)=O)[C@@H]3CCC(N)=O)C(C)(C)[C@@H]1CCC(N)=O.*.[H+].[H+]
Status: approved, chemically balanced.
Cross-references: MetaCyc RXN-23823; KEGG R13183
Comment: RHEA:76471 part of RHEA:49128 RHEA:76471 part of RHEA:59072 RHEA:76471 part of RHEA:77227 RHEA:76471 part of RHEA:79659 RHEA:76471 part of RHEA:79663

Literature: PMID:29091410, PMID:35644181, PMID:23679096
